Curated chemical-gene interactions, Comparative Toxicogenomics Database
Organism: Homo sapiens

Interactions in context:
- the compound binds to and results in increased activity of NR1I2 protein (PMID 21115097)

Effects on cell and tissue processes:
- [sodium arsenite affects organophosphate metabolic process] which results in increased abundance of the compound, in Hep G2 Cells (PMID 38734222)

Compound: mecarbam (MeSH C054137)
